Organism: Rattus norvegicus
Source: CORUM 5.0

Subunits:
- Dcdc2
- Kif3a

Complex: Dcdc2-Kif3a complex